MNXR183643: protein translocation

Reaction: General-Protein-Substrates [side 1] = General-Protein-Substrates [side 2]
Mass and charge balanced. Transport between compartments.
Compounds:
- General-Protein-Substrates (MNXM733325; seedM:cpd27149), C4H5N2O3*4, charge 1, SMILES [*][NH2+][C@@H]([*])C(=O)N[C@@H]([*])C(=O)O[*]

The same reaction in each source database:
- ModelSEED rxn40744 (protein translocation): General-Protein-Substrates [inside] = General-Protein-Substrates [outside]
